# 10 kDa chaperonin (groS, b4142, UniProt P0A6F9)

Organism: Escherichia coli K-12 MG1655
General function: virion assembly
Specific function: Binds to Cpn60 in the presence of Mg-ATP and suppresses the ATPase activity of the latter.

## Gene Ontology
Function: ATP binding; cell cycle; cell division; cytosol; identical protein binding; protein folding; response to heat; unfolded protein binding; virion assembly